RHEA:28274: (S)-S-adenosyl-L-methionine = (R)-S-adenosyl-L-methionine

Left side:
- (S)-S-adenosyl-L-methionine [(S)-S-adenosyl-L-methionine zwitterion]: CHEBI:142094; formula C15H23N6O5S, charge 1; SMILES C[S@@+](CC[C@H]([NH3+])C(=O)[O-])C[C@H]1O[C@@H](n2cnc3c(N)ncnc32)[C@H](O)[C@@H]1O
Right side:
- (R)-S-adenosyl-L-methionine [(R)-S-adenosyl-L-methionine zwitterion]: CHEBI:142093; formula C15H23N6O5S, charge 1; SMILES C[S@+](CC[C@H]([NH3+])C(=O)[O-])C[C@H]1O[C@@H](n2cnc3c(N)ncnc32)[C@H](O)[C@@H]1O
Reaction SMILES (left to right): C[S@@+](CC[C@H]([NH3+])C(=O)[O-])C[C@H]1O[C@@H](N2C=NC3=C2N=CN=C3N)[C@H](O)[C@@H]1O>>C[S@+](CC[C@H]([NH3+])C(=O)[O-])C[C@H]1O[C@@H](N2C=NC3=C2N=CN=C3N)[C@H](O)[C@@H]1O
Status: approved, chemically balanced.
Comment: This reaction can occur spontaneously. The natural (S)-S-adenosyl-L-methionine form undergoes spontaneous racemization at the sulfonium pole to give (R)-S-adenosyl-L-methionine.

Literature: PMID:23334546, PMID:3530324, PMID:6871165
